Antioxidant mechanisms of pyruvate
Pyruvate enhancement of cardiac performance: Cellular mechanisms and clinical application. Robert T Mallet, et al. Exp Biol Med (Maywood). 2018 Jan;243(2):198-210. PMC5788146, F2

Antioxidant mechanisms of pyruvate. (1) Pyruvate non-enzymatically detoxifies peroxynitrite (ONOO−) to nitrite and peroxides (ROOH) to their conjugate alcohols (ROH). (2) Via the lactate dehydrogenase (LDH) equilibrium, pyruvate oxidizes cytosolic NADH, regenerating NAD+ for glyceraldehyde 3-phosphate dehydrogenase (GAPDH) and decreasing superoxide (•O2−) formation by NAD(P)H oxidase (NOX). (3) Pyruvate carboxylation by malic enzyme increases mitochondrial concentrations of Krebs cycle intermediates, including citrate and isocitrate, thereby supporting NADPH production by mitochondrial NADP+-dependent isocitrate dehydrogenase (ICDH). (4) Citrate effluxes to the cytosol via tricarboxylate transporters (TCT), where it is converted by aconitase (ACON) to isocitrate, providing substrate for NADPH formation by cytosolic ICDH. (5) Citrate inhibits phosphofructokinase (PFK), thereby diverting glycolytic flux into the pentose phosphate pathway (PPP). (6) NADPH generated by mechanisms 3, 4 and 5 provides reducing power to reduce glutathione disulfide (GSSG) to glutathione (GSH), thereby maintaining GSH redox state for the glutathione peroxidases (GPX) and other GSH-dependent antioxidant systems. CS: citrate synthase; DAP: dihydroxyacetone phosphate; DPG: 1,3-bis-phosphoglycerate; GAP: glyceraldehyde 3-phosphate; GR: glutathione reductase; MCT: monocarboxylate transporter; PDH: pyruvate dehydrogenase; PGI: phosphoglucose isomerase. See text for details.
